# tasurgratinib
Type: synthetic organic, approved drug

Targets:
fibroblast growth factor receptor 1 [FGFR1] (inhibitor, inhibition; pIC50 8.2; human)
fibroblast growth factor receptor 2 [FGFR2] (inhibitor, inhibition; pIC50 8.4; human)
fibroblast growth factor receptor 3 [FGFR3] (inhibitor, inhibition; pIC50 8.3; human)
fibroblast growth factor receptor 4 [FGFR4] (inhibitor, inhibition; pIC50 6.2; human)